Organism: Homo sapiens
Source: OmniPath curated transcription factor targets

Targets, with the resources that list them (3):
- AR (androgen receptor): TRRUST; PMID 18273831
- IGF2 (insulin like growth factor 2): TRRUST; PMID 12849008
- LEP (leptin): TRRUST; PMID 21672929

Transcription factor: KHDRBS1 (KH RNA binding domain containing, signal transduction associated 1)
